EC 1.14.99.59: tryptamine 4-monooxygenase

Reaction catalysed:
- tryptamine + AH2 + O2 = 4-hydroxytryptamine + A + H2O
Comments:
- Isolated from the fungus Psilocybe cubensis.
- Involved in the biosynthesis of the psychoactive compound psilocybin.
Class: Oxidoreductases (EC 1.-.-.-) > Acting on paired donors, with incorporation or reduction of molecular oxygen. The oxygen incorporated need not be derived from O2 (EC 1.14.-.-) > Miscellaneous (EC 1.14.99.-)
Rhea reactions: tryptamine + AH2 + O2 = 4-hydroxytryptamine + A + H2O (RHEA:15865)
Cofactors recorded on its proteins: heme (2)
Pathways recorded on its proteins:
- Secondary metabolite biosynthesis (2)

Swiss-Prot proteins (2 in 2 organisms):
- Psilocybe cubensis (Psychedelic mushroom) (Stropharia cubensis): psiH (P0DPA7)
- Psilocybe cyanescens: psiH (A0A286LF02)
